HMG20B (Homo sapiens): relations recorded in Comparative Toxicogenomics Database

HMG20B is affected by 2,3,7,8-tetrachlorodibenzodioxine [PMID 20106945, 21632981, 24058054, 33387578, 34747641]; 5-fluorouracil [PMID 16709241]; Zinc deficiency [PMID 18356318]; aflatoxin B1 [PMID 28458013]; cadmium atom [PMID 35301059]; cyclosporin A [PMID 22147139]; geraniol [PMID 27683099]; sunitinib [PMID 31533062]; urethane [PMID 28818685]; valproic acid [PMID 20546886, 23179753, 25979313, 27188386, 28001369, 29154799].